Possible Homo sapiens genes, matched automatically to the figure's text: ACVR1B, NTT, MARCO, IFNG, HOTTIP
Possible Mus musculus genes, matched automatically to the figure's text: Acvr1b, Marco, Ifng, Mirt2, Hottip

Caption: Involvement of lncRNAs in monocyte/macrophage development and M1/M2 switch. Circulating monocytes originated from haematopoietic stem/progenitor cells (HSPCs) are considered as the precursors of macrophages. Induced by phorbol‐12‐myristate‐13‐acetate (PMA), lnc‐MC up‐regulated in THP‐1, HL‐60 cells and CD34+ HSPCs. It could act as a ceRNA to soak up miR‐199a‐5p, and eventually facilitate the differentiation process through activating the transforming growth factor β (TGF‐β) signalling pathway. , In response to various stimuli, macrophages mainly polarized into two types: classical M1 and alternative M2 type, and dynamically switched its function to adapt to the specific environmental changes. LPS induced up‐regulation of lncRNA Mirt2 in the cytoplasm, but the increase in Mirt2 was restricted by sustained and excessive activation of inflammatory responses at the late stage. Restoring Mirt2 expression in later stage promoted the IL‐4 induced M2 polarization with a remarkable increased level of M2 markers. HOTTIP expression was associated with TLR tolerance, and has been speculated to skew macrophage polarization to a “M2‐like” phenotype. KCNQ1OT1 could function as a miR‐21a‐5p decoy to up‐regulate IL‐10, induced polarization of macrophages into M2 type., LncRNA TCONS_00019715 was expressed at a higher level when M2 macrophage was converted to M1, but decreased when M1 type was converted to M2
Paper: Long non‐coding RNA expressed in macrophage co‐varies with the inflammatory phenotype during macrophage development and polarization. Yixin Xie, et al. J Cell Mol Med. 2019 Oct;23(10):6530-6542. PMC6787567, F2
Pathway figure: Involvement of lncRNAs in monocyte/macrophage development and M1/M2 switch
